CXXC1: pathway-derived functional interactions
Reactome functional interaction network. Organism: Homo sapiens.

- CXXC1 is acted on by [expression control] CTCFL, NR3C1, YY1.
- CXXC1 is functionally linked, without direction, to [same complex, shared input] ASH2L, BOD1, BOD1L1, DPY30, HCFC1, RBBP5, SETD1A, SETD1B, WDR5, WDR82.